Eef1g: innate immunity interactions
Curated in InnateDB. Organism: Mus musculus.

- Eed physically associates with Eef1g (physical association). coimmunoprecipitation, stem cell, embryo, PMID 24457600